# pectin monosaccharide-lyase
EC 4.2.2.27
Class: Lyases > Carbon-oxygen lyases > Acting on polysaccharides
Systematic name: poly(1,4-alpha-D-galacturonosyl methyl ester) non-reducing-end-monosaccharide-lyase
Also called: exo-pectin lyase; PLIII

## Reaction
  (1,4-alpha-D-galacturonosyl methyl ester)n = (1,4-alpha-D-galacturonosyl methyl ester)n-1 + 4-deoxy-6-O-methyl-L-threo-hex-4-enopyranuronate

## Substrates
  (1,4-alpha-D-galacturonosyl methyl ester)n

## Products
  (1,4-alpha-D-galacturonosyl methyl ester)n-1; 4-deoxy-6-O-methyl-L-threo-hex-4-enopyranuronate

## Comment
  The enzyme, isolated from the fungus Aspergillus giganteus, acts on the non-reducing end of methyl-esterified polygalacturonan, releasing either 4-deoxy--L-threo-hex-4-enopyranuronate or 4-deoxy-6-O-methyl-L-threo-hex-4-enopyranuronate. The enzyme is stimulated by divalent cations, with Co2+ having the strongest effect. It is able to act on substrates as short as a disaccharide, and was active on substrates with degrees of methyl esterification ranging between 34% and 90%.

## History
  EC 4.2.2.27 created 2020

## References
  Pedrolli DB and Carmona EC. Purification and Characterization of a Unique Pectin Lyase from Aspergillus giganteus Able to Release Unsaturated Monogalacturonate during Pectin Degradation. Enzyme Res 2014:353915 (2014) PMID:25610636
